A glycan

## Properties
  Mass: 1851.7 (Asn)
  Composition: (GalNAc)2 (GlcNAc)4 (LFuc)1 (Man)3 (Asn)1

This glycan is (GalNAc)2 (GlcNAc)4 (LFuc)1 (Man)3 (Asn)1.
KEGG glycan G12022

## Cross-references
  CCSD
  GlyTouCan: G02310VX
  JCGGDB: JCGG-STR029456
